Automatic matches of the figure's words to Drosophila melanogaster gene names (unchecked): aa, Akh, NPF, sNPF, Dh44, da, DopEcR, Ir76b, fdg, Gr5a, Gr66a, fb, Plp, NPFR, Oamb

Caption: Hunger-based control of feeding circuits. (a) In adult flies, hunger modulates GRNs (orange, green and red) and SEZ neurons (light blue) to promote food intake. Starvation increases the release of NPF, which indirectly activates the dopaminergic TH-VUM neurons that in turn potentiate sweet taste-responsive Gr5a neurons via the dopamine receptor DopEcR. Starvation also increases the release of AKH, which indirectly activates sNPF-releasing LNCs. sNPF then activates as yet unknown GABAergic neurons that inhibit the bitter taste-responsive Gr66a neurons. The same GABAergic neurons may also inhibit OA-VL neurons that can potentiate Gr66a neurons by releasing tyramine (TA) and octopamine (OA). In addition, starvation potentiates yeast taste-responsive Ir76 neurons, Fdg command neurons, cholinergic IN1 neurons, and AKHR-expressing ISNs to promote food intake. Starvation also positively regulates DH44 neurons that promote feeding (via DH44R1-expressing neurons) in response to post-ingestive amino acid and nutritious sugar signals. Dashed lines indicate the regulation is indirect or its underlying mechanism is not fully understood. a.a., amino acids. (b) In the adult central brain, protein starvation (and particularly lack of glutamine) activates dopaminergic DA-WED neurons, which activate FB-LAL neurons to promote protein intake while inhibiting PLP neurons that promote sugar consumption. (c) In fly larvae, hunger increases feeding tolerance through an NPF pathway, while also enhancing feeding rate via OA neurons. Two populations of OA neurons, OA-VUM1 and OA-VUM2, act, respectively, through OAMB- and Octβ3R-expressing neurons to contrastingly regulate feeding rate. Additionally, DILPs (release of which is inhibited by hunger) also negatively regulate feeding tolerance and feeding rate. DILPs regulate feeding tolerance via NPFR neurons, but whether they regulate feeding rate through the OA neurons remains to be determined.
Paper: Neural basis of hunger-driven behaviour in Drosophila. Suewei Lin, et al. Open Biol. 2019 Mar;9(3):180259. PMC6451361, F2
Pathway figure: Hunger-based control of feeding circuits
